A KEGG ortholog group

Reactions catalysed
- ATP + Glutathione + Spermidine <=> ADP + Orthophosphate + Glutathionylspermidine (R01917)

Pathways
- Glutathione metabolism (map00480)
- Metabolic pathways (map01100)

Functional classification
- Enzymes > 6. Ligases > 6.3  Forming carbon-nitrogen bonds > 6.3.1  Acid-D-ammonia (or amine) ligases (amide synthases) > 6.3.1.8  this ortholog

This ortholog is glutathionylspermidine synthase.
KEGG ortholog K01917
Symbol: GSP
EC: 6.3.1.8

Cross-references
- COG: COG0754
- GO: 0008885

References
- Smith K et al. Purification of glutathionylspermidine and trypanothione synthetases from Crithidia fasciculata. Protein Sci 1:874-83 (1992) PMID:1304372
